Inositol phosphate metabolism in Acetobacter fabarum
Subsystem of Ankrah2021 - Genome scale metabolic model of Drosophila gut microbe Acetobacter fabarum (BioModels MODEL2002040002), a genome-scale metabolic model of Acetobacter fabarum. It holds 3 reactions and 2 genes.

1. Myo-inositol 1-phosphatase (MI1PP), EC 3.1.3.25
   H2O + 1D-myo-Inositol 1-phosphate => myo-Inositol + Phosphate  (cytoplasm)
   Genes: HK20_11930 or HK20_01345

2. 1D-myo-Inositol 3-phosphate phosphohydrolase (MI3PP), EC 3.1.3.25
   H2O + 1D-myo-Inositol 3-phosphate => myo-Inositol + Phosphate  (cytoplasm)
   Genes: HK20_11930 or HK20_01345

3. 1D-myo-Inositol 4-phosphate phosphohydrolase (MI4PP), EC 3.1.3.25
   H2O + 1D-myo-Inositol 4-phosphate => myo-Inositol + Phosphate  (cytoplasm)
   Genes: HK20_11930 or HK20_01345